Palmitoyllysylphophatidylglycerol (cpd15782) in ModelSEED biochemistry

formula C44H88N2O11P, charge 1, mass 851.0

Formed in:
- ATP + L-Lysine + Phosphatidylglycerol dihexadecanoyl <=> PPi + AMP + Palmitoyllysylphophatidylglycerol (rxn10325)
Consumed in:
- 0.01816 phosphatidylethanolamine ditetradecanoyl + 0.07327 phosphatidylethanolamine dihexadecanoyl + 0.02483 phosphatidylethanolamine dioctadecanoyl + 0.005699 Phosphatidylglycerol ditetradecanoyl + 0.02308 Phosphatidylglycerol dihexadecanoyl + 0.007846 Phosphatidylglycerol dioctadecanoyl + 0.05369 Diisoheptadecanoylphosphatidylethanolamine + 0.1262 Dianteisoheptadecanoylphosphatidylethanolamine + 0.008684 Diisotetradecanoylphosphatidylethanolamine + 0.1459 Diisopentadecanoylphosphatidylethanolamine + 0.2473 Dianteisopentadecanoylphosphatidylethanolamine + 0.0341 Diisohexadecanoylphosphatidylethanolamine + 0.008709 Triglucosyl-1,2 dipalmitoylglycerol + 0.002095 Triglucosyl-1,2 dimyristoylglycerol + 0.003029 Triglucosyl-1,2 distearoylglycerol + 0.006468 Triglucosyl-1,2 diisoheptadecanoylglycerol + 0.0152 Triglucosyl-1,2 dianteisoheptadecanoylglycerol + 0.001002 Triglucosyl-1,2 diisotetradecanoylglycerol + 0.0171 Triglucosyl-1,2 diisopentadecanoylglycerol + 0.02897 Triglucosyl-1,2 dianteisopentadecanoylglycerol + 0.004053 Triglucosyl-1,2 diisohexadecanoylglycerol + 0.01694 Diisoheptadecanoylphosphatidylglycerol + 0.03982 Dianteisoheptadecanoylphosphatidylglycerol + 0.002726 Diisotetradecanoylphosphatidylglycerol + 0.04589 Diisopentadecanoylphosphatidylglycerol + 0.07776 Dianteisopentadecanoylphosphatidylglycerol + 0.01074 Diisohexadecanoylphosphatidylglycerol + 0.01447 Diglucosyl-1,2 dipalmitoylglycerol + 0.003517 Diglucosyl-1,2 dimyristoylglycerol + 0.004989 Diglucosyl-1,2 distearoylglycerol + 0.0107 Diglucosyl-1,2 diisoheptadecanoylglycerol + 0.02515 Diglucosyl-1,2 dianteisoheptadecanoylglycerol + 0.001682 Diglucosyl-1,2 diisotetradecanoylglycerol + 0.02855 Diglucosyl-1,2 diisopentadecanoylglycerol + 0.04838 Diglucosyl-1,2 dianteisopentadecanoylglycerol + 0.006735 Diglucosyl-1,2 diisohexadecanoylglycerol + 0.01119 Monoglucosyl-1,2 dipalmitoylglycerol + 0.00276 Monoglucosyl-1,2 dimyristoylglycerol + 0.003807 Monoglucosyl-1,2 distearoylglycerol + 0.008216 Monoglucosyl-1,2 diisoheptadecanoylglycerol + 0.01931 Monoglucosyl-1,2 dianteisoheptadecanoylglycerol + 0.00132 Monoglucosyl-1,2 diisotetradecanoylglycerol + 0.02224 Monoglucosyl-1,2 diisopentadecanoylglycerol + 0.03768 Monoglucosyl-1,2 dianteisopentadecanoylglycerol + 0.005208 Monoglucosyl-1,2 diisohexadecanoylglycerol + 0.002845 Palmitoyllysylphophatidylglycerol + 0.0006934 Myristoyllysylphophatidylglycerol + 0.0009777 Stearoyllysylphophatidylglycerol + 0.0021 Isoheptadecanoyllysylphophatidylglycerol + 0.004935 Anteisoheptadecanoyllysylphophatidylglycerol + 0.0003316 Isotetradecanoyllysylphophatidylglycerol + 0.005621 Isopentadecanoyllysylphophatidylglycerol + 0.009523 Anteisopentadecanoyllysylphophatidylglycerol + 0.001324 Isohexadecanoyllysylphophatidylglycerol + 0.0005977 Palmitoylcardiolipin (B. subtilis) + 0.0001484 Myristoylcardiolipin (B. subtilis) + 0.0002022 Stearoylcardiolipin (B. subtilis) + 0.0004375 Isoheptadecanoylcardiolipin (B. subtilis) + 0.001028 Anteisoheptadecanoylcardiolipin (B. subtilis) + 0.001192 Isopentadecanoylcardiolipin (B. subtilis) + 0.002019 Anteisopentadecanoylcardiolipin (B. subtilis) + 0.0002781 Isohexadecanoylcardiolipin (B. subtilis) <=> Lipid composition of B. subtilis (rxn10201)
- 0.0115188 Phosphatidylglycerol ditetradecanoyl + 0.0466491 Phosphatidylglycerol dihexadecanoyl + 0.0158583 Phosphatidylglycerol dioctadecanoyl + 0.0176025 Triglucosyl-1,2 dipalmitoylglycerol + 0.00423439 Triglucosyl-1,2 dimyristoylglycerol + 0.00612218 Triglucosyl-1,2 distearoylglycerol + 0.0130731 Triglucosyl-1,2 diisoheptadecanoylglycerol + 0.0307221 Triglucosyl-1,2 dianteisoheptadecanoylglycerol + 0.00202523 Triglucosyl-1,2 diisotetradecanoylglycerol + 0.0345623 Triglucosyl-1,2 diisopentadecanoylglycerol + 0.0585539 Triglucosyl-1,2 dianteisopentadecanoylglycerol + 0.00819188 Triglucosyl-1,2 diisohexadecanoylglycerol + 0.0342389 Diisoheptadecanoylphosphatidylglycerol + 0.0804838 Dianteisoheptadecanoylphosphatidylglycerol + 0.00550976 Diisotetradecanoylphosphatidylglycerol + 0.0927524 Diisopentadecanoylphosphatidylglycerol + 0.157168 Dianteisopentadecanoylphosphatidylglycerol + 0.0217076 Diisohexadecanoylphosphatidylglycerol + 0.0292466 Diglucosyl-1,2 dipalmitoylglycerol + 0.00710852 Diglucosyl-1,2 dimyristoylglycerol + 0.0100837 Diglucosyl-1,2 distearoylglycerol + 0.0216267 Diglucosyl-1,2 diisoheptadecanoylglycerol + 0.0508329 Diglucosyl-1,2 dianteisoheptadecanoylglycerol + 0.00339964 Diglucosyl-1,2 diisotetradecanoylglycerol + 0.057705 Diglucosyl-1,2 diisopentadecanoylglycerol + 0.0977851 Diglucosyl-1,2 dianteisopentadecanoylglycerol + 0.0136127 Diglucosyl-1,2 diisohexadecanoylglycerol + 0.0226171 Monoglucosyl-1,2 dipalmitoylglycerol + 0.00557848 Monoglucosyl-1,2 dimyristoylglycerol + 0.00769467 Monoglucosyl-1,2 distearoylglycerol + 0.0166061 Monoglucosyl-1,2 diisoheptadecanoylglycerol + 0.0390292 Monoglucosyl-1,2 dianteisoheptadecanoylglycerol + 0.00266797 Monoglucosyl-1,2 diisotetradecanoylglycerol + 0.0449513 Monoglucosyl-1,2 diisopentadecanoylglycerol + 0.0761584 Monoglucosyl-1,2 dianteisopentadecanoylglycerol + 0.0105264 Monoglucosyl-1,2 diisohexadecanoylglycerol + 0.00575028 Palmitoyllysylphophatidylglycerol + 0.00140149 Myristoyllysylphophatidylglycerol + 0.00197612 Stearoyllysylphophatidylglycerol + 0.0042445 Isoheptadecanoyllysylphophatidylglycerol + 0.00997457 Anteisoheptadecanoyllysylphophatidylglycerol + 0.000670226 Isotetradecanoyllysylphophatidylglycerol + 0.0113611 Isopentadecanoyllysylphophatidylglycerol + 0.0192478 Anteisopentadecanoyllysylphophatidylglycerol + 0.00267606 Isohexadecanoyllysylphophatidylglycerol + 0.00120806 Palmitoylcardiolipin (B. subtilis) + 0.000299945 Myristoylcardiolipin (B. subtilis) + 0.000408685 Stearoylcardiolipin (B. subtilis) + 0.00088427 Isoheptadecanoylcardiolipin (B. subtilis) + 0.00207778 Anteisoheptadecanoylcardiolipin (B. subtilis) + 0.00240926 Isopentadecanoylcardiolipin (B. subtilis) + 0.00408078 Anteisopentadecanoylcardiolipin (B. subtilis) + 0.000562093 Isohexadecanoylcardiolipin (B. subtilis) <=> Lipid composition of B. subtilis (rxn13568)